Pathway figure: Two ways of signal amplification present in the model
Paper: Single TNFα trimers mediating NF-κB activation: stochastic robustness of NF-κB signaling. Tomasz Lipniacki, et al. BMC Bioinformatics. 2007;8:376-376. PMC2222661, F2
Automatic matches of the figure's words to Homo sapiens gene names (unchecked): TNF, CHUK, GEN1, NFKB1

Caption: Two ways of signal amplification present in the model. Panel A: A20 (or IκBα) gene expression. Panel B: Transduction amplification pathway leading to IκBα degradation.
